Automatic matches of the figure's words to Homo sapiens gene names (unchecked): TNF, FADD, TRADD, TRAF3, TRAF2, MADD, BID, ELK1, APAF1, PTGS2

Caption: TNF signalling pathway. As shown in the figure, PRA may treat IDA by inhibiting the TNF signalling pathway
Paper: Uncovering the mechanism of the effects of Paeoniae Radix Alba on iron-deficiency anaemia through a network pharmacology-based strategy. Xian-wen Ye, et al. BMC Complement Med Ther. 2020;20:130. PMC7189569, F4
Pathway figure: TNF signalling pathway
